L-arginine degradation via ADI pathway in Brucella abortus (strain 2308)

Class: Amino-acid degradation

Sub-pathway: carbamoyl phosphate from L-arginine
Step 2 of 2: Ornithine carbamoyltransferase, gene arcB (BAB1_0332), UniProt Q2YPH2, EC 2.1.3.3
  carbamoyl phosphate + L-ornithine = L-citrulline + phosphate + H(+) [RHEA:19513]
  Location: Cytoplasm
  Evidence for the pathway: by sequence model
